THUMPD1 (THUMP domain containing 1)
Signalling relations curated in SPIKE. Organism: Homo sapiens.

- Interacts with: PSMA1 (IP) [PMID 16713569]; NUDT21 (IP) [PMID 16713569]; PSMA3 (IP) [PMID 16713569]; U2AF2 (IP) [PMID 16713569]